MNXR201747: reaction in the MetaNetX namespace

Reaction: S-adenosyl-L-homocysteine + 1-hydroxy-6-methoxyphenazine + H(+) = S-adenosyl-L-methionine + 1,6-dihydroxyphenazine
Mass and charge balanced.

The same reaction in each source database:
- Rhea 72523: 1,6-dihydroxyphenazine + S-adenosyl-L-methionine = 1-hydroxy-6-methoxyphenazine + S-adenosyl-L-homocysteine + H(+)
